YMR1 (SGD:S000003871)
GO-CAM causal activity model. Organism: Saccharomyces cerevisiae S288C.

Annotated activities:
- YMR1 has mRNA binding [direct assay: PMID 21124907]
- YMR1 acts in phosphatidylinositol dephosphorylation [mutant phenotype: PMID 15169871]
- YMR1 has phosphatidylinositol-3-phosphate phosphatase activity [mutant phenotype: PMID 15169871]
Other statements:
- YMR1 (located in cytoplasm) [high throughput direct assay: PMID 14562095]